2,3-dimethylphenol
Pediculus humanus capitis, Comparative Toxicogenomics Database, MeSH C054067

Effects on cell and tissue processes:
- 2,3-dimethylphenol results in increased positive regulation of chemorepellent activity (PMID 26494014)
